Reaction: diphosphate + AMP + Ser-tRNA(Sec) polyanion = ATP + L-serine + a tRNAsec
Not balanced or not checked.

The same reaction in each source database:
- KEGG: ATP + L-Serine + tRNA(Sec) <=> AMP + Diphosphate + L-Seryl-tRNA(Sec)
- ModelSEED: ATP + L-Serine + tRNA(Sec) = PPi + AMP + L-Seryl-tRNA(Sec)

Names: L-serine:tRNASec ligase (AMP-forming); R08218; serine--tRNA ligase
EC numbers: 6.1.1.11 (serine--tRNA ligase)
Source identifiers: KEGG R08218, ModelSEED rxn11747
MetaNetX MNXR111783
